Eupahyssopin
KEGG compound C09433

[Properties]
Formula: C20H26O7
Exact mass: 378.1679
Mol weight: 378.42

[Classification]
Phytochemical compounds > Terpenoids > Sesquiterpenoids (C15) > Germacrenes

[Cross-references]
CAS: 57718-77-1
PubChem: 11624
ChEBI: 4928
KNApSAcK: C00003271
NIKKAJI: J13.894K
